actr10 (ZFIN:ZDB-GENE-040426-768)
GO-CAM causal activity model. Organism: Danio rerio.

Annotated activities:
- actr10 acts causally upstream of or within central nervous system myelin formation [mutant phenotype: PMID 29073112]
- actr10 acts causally upstream of or within retrograde axonal transport of mitochondrion [mutant phenotype: PMID 28414272]
- actr10 acts causally upstream of or within oligodendrocyte development [mutant phenotype: PMID 29073112]